Organism: Pseudomonas putida (strain GB-1)

Sub-pathway: N-carbamoylputrescine from agmatine
Step 1 of 1: Agmatine deiminase, gene aguA (PputGB1_0291), UniProt B0KI18, EC 3.5.3.12
  agmatine + H2O = N-carbamoylputrescine + NH4(+) [RHEA:18037]
  Evidence for the pathway: by sequence model

Pathway: putrescine biosynthesis via agmatine pathway (amine and polyamine biosynthesis) in Pseudomonas putida (strain GB-1).
